Curated chemical-gene interactions, Comparative Toxicogenomics Database
Organism: organism not stated

The compound results in decreased activity of protein:
- FGFR1 (PMID 15121739)

Compound: PD 166866 (MeSH C113399)
